Enzyme: sulfoacetaldehyde sulfurtransferase
EC 2.8.1.17
Class: Transferases > Transferring sulfur-containing groups > Sulfurtransferases
Systematic name: [protein]-S-sulfanyl-L-cysteine:sulfoacetaldehyde sulfurtransferase
Also called: comF (gene name); MJ1681 (locus name)

## Reaction
- a [protein]-S-sulfanyl-L-cysteine + sulfoacetaldehyde + 4 reduced ferredoxin [iron-sulfur] cluster + 4 H+ = a [protein]-L-cysteine + coenzyme M + 4 oxidized ferredoxin [iron-sulfur] cluster

## Reactions in KEGG
- [Protein]-S-sulfanyl-L-cysteine + Sulfoacetaldehyde + 4 Reduced ferredoxin + 4 H+ <=> [Protein]-L-cysteine + Coenzyme M + 4 Oxidized ferredoxin (R09153)

## Substrates
- [protein]-S-sulfanyl-L-cysteine; sulfoacetaldehyde; reduced ferredoxin [iron-sulfur] cluster; H+

## Products
- [protein]-L-cysteine; coenzyme M; oxidized ferredoxin [iron-sulfur] cluster

## Pathways
- Methane metabolism (ec00680)

## Comment
- The enzyme, characterized from the methanogen Methanocaldococcus jannaschii, catalyses the last step in the biosynthesis of coenzyme M. The enzyme carries two [4Fe-4S] clusters. The reaction involves two L-cysteine residues, one of which receives a sulfane sulfur from a donor protein.

## Orthologs
- sulfoacetaldehyde sulfurtransferase (comF, K28715)

## History
- EC 2.8.1.17 created 2025

## References
- White RH. Identification of an Enzyme Catalyzing the Conversion of Sulfoacetaldehyde to 2-Mercaptoethanesulfonic Acid in Methanogens. Biochemistry 58:1958-1962 (2019) PMID:30932481
